Working model for pUG RNA/siRNA cycling during RNAi
poly(UG)-tailed RNAs in Genome Protection and Epigenetic Inheritance. Aditi Shukla, et al. Nature. ;582(7811):283-288. PMC8396162, F9

Initiation: exogenous and constitutive (i.e. genomically encoded such as dsRNA, piRNAs) triggers direct RDE-3 to pUGylate RNAs previously fragmented by factors in the RNAi pathway. Maintenance: pUG RNAs are templates for 2° siRNA synthesis by RdRPs. Argonaute proteins (termed WAGOs) bind 2° siRNAs and: 1) target homologous RNAs for transcriptional and translational silencing,,,, as well as 2) direct the cleavage and de novo pUGylation of additional mRNAs. In this way, cycles of pUG RNA-based siRNA production and siRNA-directed mRNA pUGylation maintain silencing over time and across generations. This model shows germline perinuclear condensates termed Mutator foci as the likely sites of pUG RNA biogenesis in germ cells for several reasons. RDE-3 localizes to Mutator foci and we show in that endogenous pUG RNAs localize to Mutator foci. The fact that enzyme and enzyme product both localize to Mutator foci suggests that Mutator foci may be sites of RNA pUGylation. In addition, while pUG RNAs are still made in mut-16 mutants (-), which lack Mutator foci, the levels of both dsRNA-triggered and endogenous pUG RNAs are misregulated. Thus, while RDE-3 still has enzymatic activity in the absence of Mutator foci, these perinuclear condensates are likely coordinating target recognition and pUGylation in wild-type animals. Indeed, both the endonuclease RDE-8, which cleaves mRNAs targeted by dsRNA, and the RdRP RRF-117 also localize to Mutator foci, further suggesting that pUG RNA/siRNA cycling occurs in Mutator foci.Previous studies have shown that animals lacking RDE-3 still produce some 22G endo- siRNAs, including 22G siRNAs that associate with the Argonaute CSR-1 and whose biogenesis depends upon the RdRP EGO-1,. Thus, EGO-1 may also produce some 22G siRNAs via a pUG RNA-independent mechanism.A previous study showed that, in rrf-1 mutants that lack germlines, sel-1 RNAi causes a small fraction of sel-1 mRNA fragments to be uridylated in a largely RDE-3–dependent manner in the soma. This data suggests that, in somatic tissues, RDE-3 may add non-templated Us to the 3’ termini of mRNA fragments generated during RNAi. It was proposed that this uridylation may be important for turnover or decay of RNAi targets. Our work, combined with this earlier data about RDE-3–dependent uridylation, suggests two models. First, RDE-3 may possess two distinct catalytic activities: uridylation and pUGylation. According to this model, RDE-3 might add Us or UGs depending on context (e.g. cell/tissue-type or developmental timing). Alternatively, the mRNA uridylation observed in the soma could depend upon RDE-3 and the pUGylation system, but may be mediated by another, currently unknown, poly(U) polymerase.
